STARD4 (StAR-related lipid transfer protein 4, Q96DR4), Homo sapiens
============================================================

Lipid metabolism enzyme curated in SwissLipids (SLP:000000718). Curated reactions: 1.

1. cholesterol => cholesterol (RHEA:39748)